Pathway figure: Restriction factors block multiple stages in the influenza virus life cycle
Paper: Host Cell Restriction Factors that Limit Influenza A Infection. Fernando Villalón-Letelier, et al. Viruses. 2017 Dec;9(12):376. PMC5744151, Figure 2
Text mining of the figure suggests these Homo sapiens genes: B4GALNT2, BST2, CCND3, RIN2, TM9SF2, ZMPSTE24, IFITM2, IFITM3, ISG15, TRIM32, TRIM22, MOV10, OAS3, RNASEL, RNASE1, TRIM56, PKP2, DDX21, ISG20

Caption: Restriction factors block multiple stages in the influenza virus life cycle. (A) Virus attachment and entry. The influenza virus hemagglutinin (HA) attaches to host cell receptors that contain terminal α2,6-linked or α2-3-linked sialic acid moieties, and the virus enters the cell by receptor-mediated endocytosis. Cleavage of HA by cellular proteases is required to expose the HA peptide that is responsible for the fusion between the viral envelope and the endosomal membrane. Acidification of the endocytic vesicle opens the M2 ion channel, resulting in acidification of the inside of the virion, a process that is required for proper uncoating of the viral ribonucleoprotein (vRNP) complexes that contain the viral genome. Acidification of the endosome also triggers the pH-dependent fusion step that is mediated by the HA and results in the cytoplasmic release of the vRNP complexes; (B) Genomic transcription and replication. vRNPs translocate to the nucleus, where the RNA-dependent RNA polymerase transcribes and replicates the negative-sense viral RNA ((−)vRNA), giving rise to: (i) complementary positive-sense RNA ((+)cRNA), which is used as a template to generate more vRNA; and (ii) viral mRNAs, which are exported to the cytoplasm for translation; (C) Virus assembly and budding. Viral proteins that are needed in replication and transcription are translocated back to the nucleus, and progeny vRNPs are then exported to the cytoplasm for packaging. Viral HA, NA and M2 are transported by the trans-Golgi secretory pathway to the plasma membrane, where M1 assists in the formation of mature virus particles. Virions then bud from the surface of infected cells and are released by the enzymatic activity of the viral neuraminidase (NA), which cleaves sialic acid from cell-surface glycoproteins and glycolipids. Examples of cellular restriction factors with known antiviral activity against influenza viruses are shown in orange.
